Organism: Acidithiobacillus ferrooxidans (strain ATCC 23270 / DSM 14882 / CIP 104768 / NCIMB 8455) (Ferrobacillus ferrooxidans (strain ATCC 23270))

Sub-pathway: 5-aminolevulinate from L-glutamyl-tRNA(Glu)
Step 2 of 2: Glutamate-1-semialdehyde 2,1-aminomutase, gene hemL (AFE_3303), UniProt B7JBI1, EC 5.4.3.8
  (S)-4-amino-5-oxopentanoate = 5-aminolevulinate [RHEA:14265]
  Cofactors: pyridoxal 5'-phosphate
  Location: Cytoplasm
  Evidence for the pathway: by sequence model

Sub-pathway: coproporphyrinogen-III from 5-aminolevulinate
Step 2 of 4: Porphobilinogen deaminase, gene hemC (AFE_3300), UniProt B7JBH8, EC 2.5.1.61
  4 porphobilinogen + H2O = hydroxymethylbilane + 4 NH4(+) [RHEA:13185]
  Cofactors: dipyrromethane
  Evidence for the pathway: by sequence model

Pathway: protoporphyrin-IX biosynthesis (porphyrin-containing compound metabolism) in Acidithiobacillus ferrooxidans (strain ATCC 23270 / DSM 14882 / CIP 104768 / NCIMB 8455) (Ferrobacillus ferrooxidans (strain ATCC 23270)).
